Reaction: Phosphatidylcholine(18:0/18:1(9Z)) (MNXM1093751) + CMP (MNXM1103302) = CDP-choline (MNXM1103046) + 1,2-Diacyl-sn-glycerol (1-octadecanoyl,2-(9Z)-octadecenoyl, 18:0/18:1(9Z)) (MNXM145575)
Not balanced or not checked.
Compounds:
- Phosphatidylcholine(18:0/18:1(9Z)) (MNXM1093751; biggM:pc1801819Z)
- CMP (MNXM1103302; chebi:60377), C9H12N3O8P, charge -2, SMILES NC1=NC(=O)N([C@@H]2O[C@H](COP(=O)([O-])[O-])[C@@H](O)[C@H]2O)C=C1
- CDP-choline (MNXM1103046; chebi:58779), C14H25N4O11P2, charge -1, SMILES C[N+](C)(C)CCOP(=O)([O-])OP(=O)([O-])OC[C@H]1O[C@@H](N2C=CC(N)=NC2=O)[C@H](O)[C@@H]1O
- 1,2-Diacyl-sn-glycerol (1-octadecanoyl,2-(9Z)-octadecenoyl, 18:0/18:1(9Z)) (MNXM145575; biggM:12dgr1801819Z)

The same reaction in each source database:
- BiGG: CMP C9H12N3O8P + H+ + Phosphatidylcholine(18:0/18:1(9Z)) = CDPcholine C14H25N4O11P2 + 1,2-Diacyl-sn-glycerol (1-octadecanoyl,2-(9Z)-octadecenoyl, 18:0/18:1(9Z))

Names: CDP-choline: diacylglycerol choline phosphotransferase (18:0/18:1(9Z))

Source identifiers: BiGG CHOPT_STC_OLE_c
MetaNetX MNXR155284
